Pathway figure: Cell death pathways and viruses: Role of microRNAs
Paper: Cell death pathways and viruses: Role of microRNAs. Javid Sadri Nahand, et al. Mol Ther Nucleic Acids. 2021 Jun 4;24:487-511. PMC8056183, F2
Automatic matches of the figure's words to Homo sapiens gene names (unchecked): MIR300, XIAP, MTOR, DEPTOR, MLST8, ULK1
Automatic matches of the figure's words to Mus musculus gene names (unchecked): Xiap, Mtor, Deptor, Mlst8, Ulk1

Caption: Indirect effects of viruses on the autophagy pathway through deregulation of cellular miRNAsAutophagy involves the spatially and temporarily coordinated activation of multiple molecular components, including the ULK1 (UNC-51-like kinase 1), FIP200 (FAK family kinase-interacting protein of 200 kDa), and ATG13–ATG101 complex, which is functionally coupled to the negative autophagy regulator, mTOR complex 1, and initiates autophagy. The lipid kinase vacuolar protein sorting 34 (VPS34)-Beclin-1 complex is usually inactivated by anti-apoptotic proteins from the BCL-2 family, but when it is activated it drives the nucleation of the isolation membrane. The AMP-activated protein kinase (AMPK)-mammalian target of rapamycin (mTOR) signaling pathway is well known to be associated with autophagy, and AMPK can promote the initiation of autophagy. Activation of AMPK can result in the inhibition of mTOR, which is commonly activated in malignant cells. miR-106a is upregulated by the HPV-16 E7 oncogene and stimulates cell proliferation and suppresses autophagy by targeting LKB1 via the AMPK-mTOR pathway in HPV-16-associated cervical cancer. Autophagy contributes to HBV replication, as confirmed by observations that autophagy inhibition strongly impaired replication of HBV in liver cells. The expression level of miR-155 was upregulated in HBV-infected cells, and miR-155 reinforced HBV replication by affecting the SOCS1/Akt/mTOR-autophagy axis. HBV also promoted autophagy through the miR-192-3p-XIAP axis, which is important for HBV replication in vitro and in vivo. Beclin-1 is a key autophagy-promoting gene in the early phase of autophagosome formation. It has been shown that EV71 infection induced autophagosome formation through the reduction of cellular miR-30a, which led to the inhibition of Beclin-1.
